Pathway figure: Toll-like receptor signaling pathway color-tagged by co-morbidity findings
Paper: Integrative analysis of genetic data sets reveals a shared innate immune component in autism spectrum disorder and its co-morbidities. Sumaiya Nazeen, et al. Genome Biol. 2016;17:228. PMC5108086, Fig. 3
Text mining of the figure suggests these Homo sapiens genes: TLR1, TLR2, TOLLIP, 100187907, FADD, LBP, IL4, CD14, TIRAP, TLR4, CP, CD40, PDC, TLR8, TLR7, CTSK, TRAF3, GRB2, SHE, GAL, TIAM1, CDC42, ITK, RHOA, CRK, RASGRP2

Caption: a Toll-like receptor signaling pathway color-tagged by co-morbidity findings. b Chemokine signaling pathway color-tagged by co-morbidity findings. Genes were mapped onto corresponding KEGG pathway using the “user data mapping tool” from KEGG [, ]. Genes are represented by rectangular boxeson KEGG pathways. We put color tags on a gene to indicate in which diseases it is differentially expressed. Sometimes a set of genes are mapped onto a single box. In that case, the color tags on that box represent the union set of all diseases in which those genes are differentially expressed. ASD autism spectrum disorder, CKD chronic kidney disease, CP cerebral palsy, DC dilated cardiomyopathy, EI ear infection, IBD inflammatory bowel disease, Infection bacterial and viral infection, KEGG Kyoto Encyclopedia of Genes and Genomes, MD muscular dystrophy, URI upper respiratory infection
